Organism: Homo sapiens
Category: Metabolic

Description
Metabolites of Rosuvastatin are predicted with biotransformer.

Proteins
Cytochrome P450 3A4 (CYP3A4, P08684)

Compounds and other labels in the diagram
Liver; Rosuvastatin

References
PMID 35536252

Pathway: Rosuvastatin Predicted Metabolism Pathway new (PW176132)